Curated chemical-gene interactions, Comparative Toxicogenomics Database
Organism: Gobiocypris rarus

Interactions in context:
- [the compound co-treated with bisphenol A] results in decreased expression of APOC1 mRNA (PMID 36860429)
- the compound inhibits the reaction [bisphenol A results in decreased expression of APOC2 mRNA] (PMID 36860429)
- [the compound co-treated with bisphenol A] results in decreased expression of APOE mRNA (PMID 36860429)
- the compound inhibits the reaction [bisphenol A results in decreased activity of CAT protein] (PMID 36860429)
- the compound inhibits the reaction [bisphenol A results in increased activity of FASN protein] (PMID 36860429)
- [the compound co-treated with bisphenol A] results in decreased expression of GPD1A mRNA (PMID 36860429)
- [the compound co-treated with bisphenol A] results in decreased expression of PGK1 mRNA (PMID 36860429)
- [the compound co-treated with bisphenol A] results in decreased expression of TPI1 mRNA (PMID 36860429)

Effects on cell and tissue processes:
- the compound inhibits the reaction [bisphenol A results in increased acetyl-CoA carboxylase activity], in Liver (PMID 36860429)
- [the compound co-treated with bisphenol A] results in increased carnitine O-palmitoyltransferase activity, in Liver (PMID 36860429)
- the compound inhibits the reaction [bisphenol A results in decreased glutathione peroxidase activity], in Liver (PMID 36860429)
- the compound inhibits the reaction [bisphenol A results in increased glycerol-3-phosphate O-acyltransferase activity], in Liver (PMID 36860429)
- the compound inhibits the reaction [bisphenol A results in increased lipid droplet formation], in Liver (PMID 36860429)
- [the compound co-treated with bisphenol A] results in decreased superoxide dismutase activity, in Liver (PMID 36860429)
- the compound inhibits the reaction [[bisphenol A affects triglyceride metabolic process] which results in increased abundance of Triglycerides], in Liver (PMID 36860429)

Compound: Resveratrol (MeSH D000077185)
